npas4b (ZFIN:ZDB-GENE-091117-33)
GO-CAM causal activity model. Organism: Danio rerio.

Annotated activities:
- npas4b acts causally upstream of or within blood vessel development [genetic interaction: PMID 28082451]